Traumatic acid
KEGG compound C16308
Also called: (2E)-Dodecenedioic acid; Dodec-2-enedioic acid; (2E)-Dodec-2-enedioic acid

Properties
- Formula: C12H20O4
- Exact mass: 228.1362
- Mol weight: 228.28

Pathways
- alpha-Linolenic acid metabolism (map00592)
- Biosynthesis of secondary metabolites (map01110)

Classification
- Lipids > FA  Fatty acyls > FA01 Fatty Acids and Conjugates > FA0117 Dicarboxylic acids

Cross-references
- CAS: 6402-36-4
- PubChem: 47205616
- LIPIDMAPS: LMFA01170002
- NIKKAJI: J5.789D
